SynGO synapse annotation of Kalrn
Organism: Rattus norvegicus
Type: Gene Ontology causal activity model
Rationale: Background: authors show that kalirin is a CAMKII regulated protein that controls spine morphology and activity dependent insertion of and retention of AMPARs in the dendritic spine (Figs 3, 5, 6 and 7). Kalirin is shown to act (in part) via Rac1 signalling in spine remodelling (Fig.1, Fig 4). Fig 6 : siRNA abrogation of Kalirin-7 expression prevents accumulation of GluR1 in dendritic spines and coincides with decreased AMPAR mediated basal synaptic transmission in the siRNA treated cells. Kalirin-7's effect on GluR1 recruitment and spine morphology/maturation is abolished by blocking actin polymerisation with lantrunculin A, indicating the involvement of Rac1 in this process. Fig 7: Pre-treatment of neurons with the K7 peptide to block binding and phosphorylation/activation of Kalirin-7 to CamKII prevents activity-dependent recruitment of GluR1 into dendritic spines. This is supported by the data in Fig 8 using Kalirin 7 siRNA treated neurons in place of the K7 peptide. -------------- I suggest replacing the paragraphs below with the paragraphs preceding this sentence. Fig.5 and 7: "Kalirin-7 expression and spine localization are required for maintenance of mature spine morphology" Fig.6 and 7: "Kalirin-7 controls AMPA receptor maintenance and activity-dependent insertion in spines" - "Altogether, these data provide evidence that kalirin regulates the insertion/maintenance of AMPARs at the synapse and AMPAR-mediated synaptic transmission" Background: authors show that kalirin is a CAMKII regulated protein that controls spine morphology and the retention of AMPARs in the dendritic spine (Fig.2). Kalirin is shown to act (in part) via Rac1 signaling needed for spine remodeling (Fig.1). Fig.5: "Kalirin-7 expression and spine localization are required for maintenance of mature spine morphology" Fig.6: "Kalirin-7 controls AMPA receptor maintenance in spines" - "Altogether, these data provide evidence that kalirin controls maintenance of AMPARs at the synapse and AMPAR-mediated synaptic transmission" - "These experiments strongly suggest that kalirin-7 promotes spine enlargement and GluR1 enrichment in spines by enhancing actin polymerization" Fig.7: "NMDAR-dependent spine delivery of AMPA receptors depends on CaMKII and kalirin spine targeting" Note: kalirin is shown to activate rac1 a known regulator of actin remodelling. In Fig.6 the authors use latrunculin an inhibitor of actin polymerization. Together this means that the effects on spine morphology and AMPAR localization are downstream of Rac1->actin This is captured in the final implementation: 'regulation of modification of postsynaptic actin cytoskeleton (GO:1905274)' regulates 'neurotransmitter receptor localization to postsynaptic specialization membrane (GO:0099645)'. Experimental description: - Dissociated culture: "Medium and high density cortical neuron cultures were prepared from Sprague-Dawley rat E18 embryos as described previously (Xie et al., 2005)." - Overexpressed KALRN is of rat species (traced back to PMID:10692441): "Rat cerebral cortex cDNA was generated by reverse transcription of poly(A)+ mRNA with an oligo-(dT)15 primer (Promega). A 900-bp PCR product was generated by amplification with a Kalirin-8 sense primer (nt 4071-4092) and an antisense primer 5'-GGTCTAGACGGCTAACCCGGTCAGCT-3' (rat nt 4978-4960)-basedHomo sapiens EST T74341, which included an XbaI site (underlined). The PCR product was subcloned and sequenced. A cDNA encoding full-length Kalirin-7 was constructed by replacing the 3'-end of Kalirin-8 (with the P-CIP10a 5'-end (2)) with the 3'-end of Kalirin-7"
Gene products: Kalrn

Annotated activities:
1. activity of Kalrn [PMID 18031682]
   part of: regulation of neurotransmitter receptor localization to postsynaptic specialization membrane (occurs in glutamatergic synapse (part of cerebral cortex)) [PMID 18031682]